Familial Hypercholanemia (FHCA)
Source: PathBank, through Pathway Commons. Organism: Homo sapiens.
Genes (16): ACOX2, AKR1C4, AKR1D1, BAAT, CH25H, CYP27A1, CYP39A1, CYP46A1, CYP7A1, CYP7B1, CYP8B1, HSD17B4, HSD3B7, LIPA, SCP2, SLC27A5
Small molecules (51): (24S)-24-hydroxycholesterol; (25R)-cholest-5-ene-3beta,26-diol; 24R-cholest-5-en-3beta,7-alpha,24-triol; 25-hydroxycholesterol; 3alpha,7alpha,12alpha,24-tetrahydroxy-5beta-cholestan-26-oyl-CoA; 3alpha,7alpha,12alpha-trihydroxy-24-oxo-5beta-cholestan-26-oyl-CoA; 3alpha,7alpha,12alpha-trihydroxy-5beta-cholest-24-en-26-oyl-CoA; 3alpha,7alpha,12alpha-trihydroxy-5beta-cholestan-26-al; 3alpha,7alpha,12alpha-trihydroxy-5beta-cholestan-26-oic acid; 3alpha,7alpha,24-trihydroxy-5beta-cholestan-26-oyl-CoA; 3alpha,7alpha-dihydroxy-5beta-cholest-24-enoyl-CoA; 3alpha,7alpha-dihydroxy-5beta-cholestan-26-al; 3alpha,7alpha-dihydroxy-5beta-cholestan-26-oic acid; 3alpha,7alpha-dihydroxy-5beta-cholestan-26-oyl-CoA; 3beta,7alpha-Dihydroxy-5-cholestenoate; 3beta-hydroxycholest-5-en-26-oic acid; 5beta-cholestane-3alpha,7alpha,12alpha,26-tetrol; 5beta-cholestane-3alpha,7alpha,12alpha-triol; 5beta-cholestane-3alpha,7alpha,26-triol; 5beta-cholestane-3alpha,7alpha-diol; 5beta-cyprinol sulfate; 7 α,26-Dihydroxy-4-cholesten-3-one; 7alpha,12alpha-dihydroxy-5beta-cholestan-3-one; 7alpha,12alpha-dihydroxycholest-4-en-3-one; 7alpha,25-dihydroxycholesterol; 7alpha,26-dihydroxycholesterol; 7alpha-hydroxy-3-oxo-4-cholestenoic acid; 7alpha-hydroxy-5beta-cholestan-3-one; 7alpha-hydroxycholest-4-en-3-one; 7alpha-hydroxycholesterol; ATP; CE(22:2(13Z,16Z)); Coenzyme A; acceptor; chenodeoxycholic acid; chenodeoxycholoyl-CoA; cholesterol; cholic acid; choloyl-CoA; diphosphate(4-); electron donor; glycine; glycochenodeoxycholic acid; glycocholate; hexadecanoic acid; hydrogen acceptor; hydrogen donor; propionyl-CoA; taurine; taurochenodeoxycholic acid; taurocholic acid
These relations were computed from reaction records, so a cited paper may support only one of the underlying steps.

Relations between its molecules:
ACOX2 catalyses a step that precedes the step catalysed by HSD17B4 [PMID 8387517, 8902629, 8943006, 9089413, 9271077, 10709654 and 3 more].
AKR1C4 catalyses a step that precedes the step catalysed by CYP27A1.
AKR1D1 catalyses a step that precedes the step catalysed by AKR1C4 [PMID 7508385, 11158055, 12543708, 12604236, 18624455]; CYP8B1.
BAAT catalyses a step that precedes the step catalysed by SLC27A5 [PMID 2037576, 8034703, 9153233, 10092594, 10479480, 10578051 and 18 more].
CYP27A1 catalyses a step that precedes the step catalysed by CYP7B1 [PMID 8443234, 8496670, 9215552, 9660774, 10588945, 11408283 and 8 more]; SLC27A5.
CYP46A1 catalyses a step that precedes the step catalysed by CYP39A1 [PMID 10377398, 10748047, 11969205, 14640697].
CYP7A1 catalyses a step that precedes the step catalysed by HSD3B7 [PMID 2384150, 9802883, 10588945, 11067870, 12093894, 12543708 and 2 more].
CYP7B1 catalyses a step that precedes the step catalysed by CYP27A1, CYP7A1; HSD3B7 [PMID 2384150, 9802883, 10588945, 11067870, 12093894, 12543708 and 1 more].
CYP8B1 catalyses a step that precedes the step catalysed by AKR1D1 [PMID 1400444, 7508385, 10051404, 12543708].
HSD17B4 catalyses a step that precedes the step catalysed by ACOX2 [PMID 7775433, 10407780, 11181649]; SCP2 [PMID 1679347, 1703300, 7487879, 8188243, 8656081, 8902629 and 12 more].
HSD3B7 catalyses a step that precedes the step catalysed by CYP8B1 [PMID 1400444, 10051404, 11067870, 12679481].
LIPA catalyses a step that precedes the step catalysed by CYP46A1, CYP7A1, CYP7B1.
CE(22:2(13Z,16Z)) is consumed under control of LIPA.
Coenzyme A is consumed under control of SCP2, SLC27A5.
acceptor is consumed under control of ACOX2 [PMID 8387517].
glycine is consumed under control of BAAT [PMID 11980911].
3alpha,7alpha-dihydroxy-5beta-cholestan-26-oyl-CoA is consumed under control of ACOX2 [PMID 8387517, 8943006].
choloyl-CoA is consumed under control of BAAT, SLC27A5.
taurine is consumed under control of BAAT [PMID 10884298, 11980911].
cholesterol is consumed under control of CH25H [PMID 9852097]; CYP46A1 [PMID 10377398, 11969205, 14640697, 19286353]; CYP7A1 [PMID 1175606, 2384150, 7925343, 11013305, 12093894, 12543708 and 3 more]; CYP7B1 [PMID 2384150, 12093894, 12543708].
Each of cholic acid, diphosphate(4-) is consumed under control of SLC27A5.
Each of 3alpha,7alpha,12alpha-trihydroxy-5beta-cholestan-26-al, 3alpha,7alpha-dihydroxy-5beta-cholestan-26-al, 5beta-cholestane-3alpha,7alpha,26-triol is consumed under control of CYP27A1 [PMID 1708392, 9660774].
5beta-cholestane-3alpha,7alpha,12alpha-triol is consumed under control of CYP27A1 [PMID 1708392, 2019602, 7915755, 8827518, 9660774, 16278884].
Each of 3alpha,7alpha-dihydroxy-5beta-cholestan-26-oic acid, 3alpha,7alpha,12alpha-trihydroxy-5beta-cholestan-26-oic acid is consumed under control of SLC27A5 [PMID 10479480, 10749848, 11980911].
5beta-cholestane-3alpha,7alpha,12alpha,26-tetrol is consumed under control of CYP27A1 [PMID 1708392, 9210654, 9660774].
hydrogen donor is consumed under control of CH25H [PMID 9852097].
Each of 7alpha-hydroxycholesterol, 7alpha,26-dihydroxycholesterol is consumed under control of HSD3B7 [PMID 11067870, 12679481].
7alpha-hydroxycholest-4-en-3-one is consumed under control of CYP8B1 [PMID 1400444, 10051404].
7alpha,12alpha-dihydroxy-5beta-cholestan-3-one is consumed under control of AKR1C4 [PMID 11158055, 12543708].
7alpha-hydroxy-5beta-cholestan-3-one is consumed under control of AKR1C4 [PMID 11158055, 12543708]; AKR1D1.
3alpha,7alpha,12alpha-trihydroxy-24-oxo-5beta-cholestan-26-oyl-CoA is consumed under control of ACOX2; SCP2 [PMID 1703300, 10706581, 12543708].
Each of 3alpha,7alpha-dihydroxy-5beta-cholest-24-enoyl-CoA, 3alpha,7alpha,24-trihydroxy-5beta-cholestan-26-oyl-CoA, 3alpha,7alpha,12alpha-trihydroxy-5beta-cholest-24-en-26-oyl-CoA is consumed under control of HSD17B4 [PMID 8902629, 16766224].
3alpha,7alpha,12alpha,24-tetrahydroxy-5beta-cholestan-26-oyl-CoA is consumed under control of HSD17B4.
5beta-cholestane-3alpha,7alpha-diol is consumed under control of CYP27A1 [PMID 1708392, 2019602, 9660774, 11454857].
7alpha,12alpha-dihydroxycholest-4-en-3-one is consumed under control of AKR1D1 [PMID 7508385, 12543708].
chenodeoxycholoyl-CoA is consumed under control of BAAT [PMID 10817395, 10944470, 11454857, 11673457, 11980911]; SLC27A5.
(24S)-24-hydroxycholesterol is consumed under control of CYP39A1 [PMID 10748047].
25-hydroxycholesterol is consumed under control of CYP7B1 [PMID 9802883, 10588945, 18252231, 18855023, 19439420, 21214876].
(25R)-cholest-5-ene-3beta,26-diol is consumed under control of CYP27A1, CYP7A1, CYP7B1.
3beta-hydroxycholest-5-en-26-oic acid is consumed under control of CYP7B1.
3beta,7alpha-Dihydroxy-5-cholestenoate is consumed under control of HSD3B7.
CE(22:2(13Z,16Z)) is used to produce cholesterol, hexadecanoic acid.
Coenzyme A is used to produce 3alpha,7alpha,12alpha-trihydroxy-24-oxo-5beta-cholestan-26-oyl-CoA, 3alpha,7alpha-dihydroxy-5beta-cholestan-26-oyl-CoA, choloyl-CoA, propionyl-CoA.
acceptor is used to produce 3alpha,7alpha,12alpha-trihydroxy-5beta-cholest-24-en-26-oyl-CoA, electron donor.
glycine is used to produce Coenzyme A, glycochenodeoxycholic acid; glycocholate [PMID 3741411, 6884990, 10884298, 12239217, 12543708, 15026425].
3alpha,7alpha-dihydroxy-5beta-cholestan-26-oyl-CoA is used to produce 3alpha,7alpha-dihydroxy-5beta-cholest-24-enoyl-CoA [PMID 8387517, 8943006].
choloyl-CoA is used to produce ATP, Coenzyme A, cholic acid, glycocholate, taurocholic acid.
taurine is used to produce Coenzyme A, taurochenodeoxycholic acid, taurocholic acid.
cholesterol is used to produce (25R)-cholest-5-ene-3beta,26-diol, hydrogen acceptor; 7alpha-hydroxycholesterol [PMID 2384150, 12093894, 12543708]; (24S)-24-hydroxycholesterol [PMID 10377398, 11969205, 14640697]; 25-hydroxycholesterol [PMID 9852097].
cholic acid is used to produce chenodeoxycholic acid.
3alpha,7alpha,12alpha-trihydroxy-5beta-cholestan-26-al is used to produce 3alpha,7alpha,12alpha-trihydroxy-5beta-cholestan-26-oic acid [PMID 1591235, 1708392, 5723340, 5914340, 9660774].
5beta-cholestane-3alpha,7alpha,12alpha-triol is used to produce 5beta-cholestane-3alpha,7alpha,12alpha,26-tetrol [PMID 271969, 1591235, 1708392, 2019602, 4026854, 7077149 and 1 more].
3alpha,7alpha-dihydroxy-5beta-cholestan-26-oic acid is used to produce 3alpha,7alpha-dihydroxy-5beta-cholestan-26-oyl-CoA [PMID 10479480, 10749848, 11980911].
5beta-cholestane-3alpha,7alpha,12alpha,26-tetrol is used to produce 3alpha,7alpha,12alpha-trihydroxy-5beta-cholestan-26-al [PMID 1708392, 9660774]; 5beta-cyprinol sulfate.
hydrogen donor is used to produce 25-hydroxycholesterol, hydrogen acceptor.
7alpha-hydroxycholesterol is used to produce 7alpha-hydroxycholest-4-en-3-one [PMID 11067870, 12679481].
7alpha-hydroxycholest-4-en-3-one is used to produce 7alpha,12alpha-dihydroxycholest-4-en-3-one [PMID 1400444, 10051404].
diphosphate(4-) is used to produce ATP, Coenzyme A, cholic acid.
Each of 3alpha,7alpha,12alpha-trihydroxy-5beta-cholestan-26-oic acid, 3alpha,7alpha,12alpha,24-tetrahydroxy-5beta-cholestan-26-oyl-CoA is used to produce 3alpha,7alpha,12alpha-trihydroxy-24-oxo-5beta-cholestan-26-oyl-CoA.
7alpha,26-dihydroxycholesterol is used to produce 7 α,26-Dihydroxy-4-cholesten-3-one.
7alpha,12alpha-dihydroxy-5beta-cholestan-3-one is used to produce 5beta-cholestane-3alpha,7alpha,12alpha-triol [PMID 1591235, 3459552, 11158055, 12543708].
7alpha-hydroxy-5beta-cholestan-3-one is used to produce 7alpha-hydroxycholest-4-en-3-one; 5beta-cholestane-3alpha,7alpha-diol [PMID 1554355, 1591235, 3459552, 11158055, 12543708].
3alpha,7alpha,12alpha-trihydroxy-24-oxo-5beta-cholestan-26-oyl-CoA is used to produce 3alpha,7alpha,12alpha-trihydroxy-5beta-cholest-24-en-26-oyl-CoA, choloyl-CoA, electron donor; propionyl-CoA [PMID 1703300, 10706581, 12543708].
3alpha,7alpha-dihydroxy-5beta-cholest-24-enoyl-CoA is used to produce 3alpha,7alpha,24-trihydroxy-5beta-cholestan-26-oyl-CoA [PMID 8902629, 11181649, 16766224].
3alpha,7alpha,24-trihydroxy-5beta-cholestan-26-oyl-CoA is used to produce chenodeoxycholoyl-CoA.
3alpha,7alpha-dihydroxy-5beta-cholestan-26-al is used to produce 3alpha,7alpha-dihydroxy-5beta-cholestan-26-oic acid [PMID 1708392, 8155713, 9538213, 9660774, 11182138].
3alpha,7alpha,12alpha-trihydroxy-5beta-cholest-24-en-26-oyl-CoA is used to produce 3alpha,7alpha,12alpha,24-tetrahydroxy-5beta-cholestan-26-oyl-CoA [PMID 11330072].
5beta-cholestane-3alpha,7alpha-diol is used to produce 5beta-cholestane-3alpha,7alpha,26-triol [PMID 1708392, 2019602, 9660774].
7alpha,12alpha-dihydroxycholest-4-en-3-one is used to produce 7alpha,12alpha-dihydroxy-5beta-cholestan-3-one [PMID 7508385, 12543708].
5beta-cholestane-3alpha,7alpha,26-triol is used to produce 3alpha,7alpha-dihydroxy-5beta-cholestan-26-al [PMID 1708392, 5487878, 6338006, 6379302, 9660774].
chenodeoxycholoyl-CoA is used to produce chenodeoxycholic acid, glycochenodeoxycholic acid, glycocholate, taurochenodeoxycholic acid.
(24S)-24-hydroxycholesterol is used to produce 24R-cholest-5-en-3beta,7-alpha,24-triol.
25-hydroxycholesterol is used to produce 7alpha,25-dihydroxycholesterol [PMID 10588945].
(25R)-cholest-5-ene-3beta,26-diol is used to produce 3beta-hydroxycholest-5-en-26-oic acid, 7alpha,26-dihydroxycholesterol.
3beta-hydroxycholest-5-en-26-oic acid is used to produce 3beta,7alpha-Dihydroxy-5-cholestenoate.
3beta,7alpha-Dihydroxy-5-cholestenoate is used to produce 7alpha-hydroxy-3-oxo-4-cholestenoic acid.
ACOX2 controls production of electron donor; 3alpha,7alpha-dihydroxy-5beta-cholest-24-enoyl-CoA [PMID 8387517, 8943006]; 3alpha,7alpha,12alpha-trihydroxy-5beta-cholest-24-en-26-oyl-CoA [PMID 8387517, 8943006, 10709654].
AKR1C4 controls production of 5beta-cholestane-3alpha,7alpha,12alpha-triol, 5beta-cholestane-3alpha,7alpha-diol [PMID 11158055, 12543708].
AKR1D1 controls production of 7alpha-hydroxycholest-4-en-3-one; 7alpha,12alpha-dihydroxy-5beta-cholestan-3-one [PMID 7508385, 12543708].
BAAT controls production of Coenzyme A, glycochenodeoxycholic acid, taurocholic acid; glycocholate, taurochenodeoxycholic acid [PMID 2037576, 8034703, 10884298, 11980911, 12543708, 12663868 and 1 more].
CH25H controls production of hydrogen acceptor; 25-hydroxycholesterol [PMID 9852097].
CYP27A1 controls production of 3alpha,7alpha,12alpha-trihydroxy-5beta-cholestan-26-al, 3alpha,7alpha-dihydroxy-5beta-cholestan-26-al, 3alpha,7alpha-dihydroxy-5beta-cholestan-26-oic acid [PMID 1708392, 9660774]; 5beta-cholestane-3alpha,7alpha,12alpha,26-tetrol, 5beta-cholestane-3alpha,7alpha,26-triol [PMID 1708392, 2019602, 9660774]; 3alpha,7alpha,12alpha-trihydroxy-5beta-cholestan-26-oic acid [PMID 1708392, 9210654, 9660774]; 3beta-hydroxycholest-5-en-26-oic acid [PMID 8078928, 9215552, 9660774, 14622972].
CYP39A1 controls production of 24R-cholest-5-en-3beta,7-alpha,24-triol.
CYP46A1 controls production of (24S)-24-hydroxycholesterol [PMID 10377398, 11969205, 14640697, 19286353].
CYP7A1 controls production of 7alpha-hydroxycholesterol [PMID 2384150, 12093894, 12543708, 21147774]; 7alpha,26-dihydroxycholesterol [PMID 9802883, 10588945].
CYP7B1 controls production of 7alpha,26-dihydroxycholesterol [PMID 9802883, 10588945]; 7alpha,25-dihydroxycholesterol [PMID 10588945]; (25R)-cholest-5-ene-3beta,26-diol, 3beta,7alpha-Dihydroxy-5-cholestenoate.
CYP8B1 controls production of 7alpha,12alpha-dihydroxycholest-4-en-3-one [PMID 1400444, 10051404].
HSD17B4 controls production of 3alpha,7alpha,12alpha-trihydroxy-24-oxo-5beta-cholestan-26-oyl-CoA, 3alpha,7alpha,24-trihydroxy-5beta-cholestan-26-oyl-CoA [PMID 8902629, 16766224]; 3alpha,7alpha,12alpha,24-tetrahydroxy-5beta-cholestan-26-oyl-CoA, chenodeoxycholoyl-CoA.
HSD3B7 controls production of 7 α,26-Dihydroxy-4-cholesten-3-one, 7alpha-hydroxy-3-oxo-4-cholestenoic acid; 7alpha-hydroxycholest-4-en-3-one [PMID 11067870, 12679481].
LIPA controls production of cholesterol, hexadecanoic acid.
SCP2 controls production of choloyl-CoA; propionyl-CoA [PMID 1703300, 8656081, 9245689, 10706581, 11734571, 12543708 and 1 more].
SLC27A5 controls production of 3alpha,7alpha,12alpha-trihydroxy-24-oxo-5beta-cholestan-26-oyl-CoA, ATP, Coenzyme A, chenodeoxycholic acid, cholic acid; 3alpha,7alpha-dihydroxy-5beta-cholestan-26-oyl-CoA [PMID 10479480, 10749848, 11980911].
Coenzyme A reacts with 3alpha,7alpha,12alpha-trihydroxy-24-oxo-5beta-cholestan-26-oyl-CoA, 3alpha,7alpha,12alpha-trihydroxy-5beta-cholestan-26-oic acid, 3alpha,7alpha-dihydroxy-5beta-cholestan-26-oic acid.
acceptor reacts with 3alpha,7alpha,12alpha-trihydroxy-24-oxo-5beta-cholestan-26-oyl-CoA.
glycine reacts with choloyl-CoA; chenodeoxycholoyl-CoA [PMID 6884990, 12810727].
choloyl-CoA reacts with diphosphate(4-), taurine.
taurine reacts with chenodeoxycholoyl-CoA [PMID 11980911].
cholesterol reacts with hydrogen donor.
cholic acid reacts with chenodeoxycholoyl-CoA.